phosphomevalonate kinase
Rhea reaction RHEA:16341

Enzyme classification: EC 2.7.4.2, phosphomevalonate kinase
Equation: (R)-5-phosphomevalonate + ATP = (R)-5-diphosphomevalonate + ADP
Left side:
- (R)-5-phosphomevalonate [(R)-5-phosphonatomevalonate(3−)]: CHEBI:58146; formula C6H10O7P, charge -3; SMILES C[C@@](O)(CCOP(=O)([O-])[O-])CC(=O)[O-]
- ATP [ATP(4−)]: CHEBI:30616; formula C10H12N5O13P3, charge -4; SMILES Nc1ncnc2c1ncn2[C@@H]1O[C@H](COP(=O)([O-])OP(=O)([O-])OP(=O)([O-])[O-])[C@@H](O)[C@H]1O
Right side:
- (R)-5-diphosphomevalonate [(R)-5-diphosphonatomevalonate(4−)]: CHEBI:57557; formula C6H10O10P2, charge -4; SMILES C[C@@](O)(CCOP(=O)([O-])OP(=O)([O-])[O-])CC(=O)[O-]
- ADP [ADP(3−)]: CHEBI:456216; formula C10H12N5O10P2, charge -3; SMILES Nc1ncnc2c1ncn2[C@@H]1O[C@H](COP(=O)([O-])OP(=O)([O-])[O-])[C@@H](O)[C@H]1O
Reaction SMILES (left to right): C[C@@](O)(CCOP(=O)([O-])[O-])CC(=O)[O-].NC1=NC=NC2=C1N=CN2[C@@H]1O[C@H](COP(=O)([O-])OP(=O)([O-])OP(=O)([O-])[O-])[C@@H](O)[C@H]1O>>C[C@@](O)(CCOP(=O)([O-])OP(=O)([O-])[O-])CC(=O)[O-].NC1=NC=NC2=C1N=CN2[C@@H]1O[C@H](COP(=O)([O-])OP(=O)([O-])[O-])[C@@H](O)[C@H]1O
Status: approved, chemically balanced.
Gene Ontology function: GO:0004631 phosphomevalonate kinase activity
Cross-references: Reactome R-HSA-191422.5; MetaCyc PHOSPHOMEVALONATE-KINASE-RXN; KEGG R03245

Enzymes curated in Swiss-Prot (13 proteins, 13 organisms):
- Arabidopsis thaliana (Mouse-ear cress): PMK, Phosphomevalonate kinase, peroxisomal (Q9C6T1; experimental; PMID:24327557)
- Homo sapiens (Human): PMVK, Phosphomevalonate kinase (Q15126; physiological direction left-to-right and right-to-left; experimental; PMID:16519518, PMID:17902708, PMID:8663599, PMID:9392419)
- Saccharolobus solfataricus (strain ATCC 35092 / DSM 1617 / JCM 11322 / P2) (Sulfolobus solfataricus): SSO2988, Phosphomevalonate kinase (Q97UL6; experimental; PMID:23378249)
- Saccharomyces cerevisiae (strain ATCC 204508 / S288c) (Baker's yeast): ERG8, Phosphomevalonate kinase (P24521; physiological direction left-to-right; experimental; PMID:1846667)
- Streptomyces sp. (strain CL190): Phosphomevalonate kinase (Q9KWG3; experimental; PMID:23378249)
- Sus scrofa (Pig): PMVK, Phosphomevalonate kinase (Q29081; physiological direction left-to-right and right-to-left; experimental; PMID:6248100)
- Aspergillus fumigatus (strain ATCC MYA-4609 / CBS 101355 / FGSC A1100 / Af293) (Neosartorya fumigata): erg8, Phosphomevalonate kinase erg8 (Q4WV38; physiological direction left-to-right; curator inference; PMID:16110826)
- Bos taurus (Bovine): PMVK, Phosphomevalonate kinase (Q2KIU2; physiological direction left-to-right and right-to-left; by similarity)
- Candida albicans (strain SC5314 / ATCC MYA-2876) (Yeast): ERG8, Phosphomevalonate kinase (A0A1D8PLH0; physiological direction left-to-right; by similarity)
- Drosophila melanogaster (Fruit fly): Pmvk, Phosphomevalonate kinase (Q9VIT2; by similarity)
- Gibberella zeae (strain ATCC MYA-4620 / CBS 123657 / FGSC 9075 / NRRL 31084 / PH-1) (Wheat head blight fungus) (Fusarium graminearum): ERG8, Phosphomevalonate kinase ERG8 (I1RZD0; physiological direction left-to-right; curator inference; PMID:30874562)
- Mus musculus (Mouse): Pmvk, Phosphomevalonate kinase (Q9D1G2; physiological direction left-to-right and right-to-left; by similarity)
- Schizosaccharomyces pombe (strain 972 / ATCC 24843) (Fission yeast): erg8, Phosphomevalonate kinase (Q9UT88; physiological direction left-to-right; by similarity)

Literature: PMID:23378249, PMID:2991707, PMID:8663599, PMID:17902708, PMID:16519518, PMID:9392419, PMID:16973124
